farnesal
Homo sapiens, Comparative Toxicogenomics Database, MeSH C084519

Farnesal results in increased expression of mRNA:
- AKR1C2, GCLC, MT2A (PMID 20491607)

Interactions in context:
- AKR1B10 protein results in increased reduction of farnesal (PMID 21187079)
- AKR1C3 protein results in increased reduction of farnesal (PMID 21187079)
